SALL4: pathway-derived functional interactions
Reactome functional interaction network. Organism: Homo sapiens.

- SALL4 inhibits (-) and is acted on by [activation, inhibition, same complex, shared input] NANOG, POU5F1, SOX2.
- SALL4 inhibits (-) and is acted on by [activation, inhibition] ATF2, EGR1, MAF1, PPARG, STAT3, TP53.
- SALL4 is acted on by [expression control] EP300.
- SALL4 is functionally linked, without direction, to [same complex, shared input] CHD3, CHD4, FOXP1, HDAC1, HDAC2, MBD3, MTA1, MTA2, MTA3, PRDM14, RBBP4, RBBP7, SMAD2, SMAD4, ZSCAN10.
- SALL4 is functionally linked, without direction, to [same reaction] EPAS1, HDAC3, HDAC5, HDAC7, JUN, MECOM, NR2E1, NR5A1, SNAI1, SNAI2.